Organism: Arabidopsis thaliana
Assembly: Heterotetramer

Components:
jasmonates (CHEBI:24937), 1 copy
zinc(2+) (CHEBI:29105), 3 copies
COI1 (Coronatine-insensitive protein 1, UniProt O04197), 1 copy
ASK15 (SKP1-like protein 15, UniProt Q1PEL7), 1 copy
RBX1A (RING-box protein 1a, UniProt Q940X7), 1 copy
CUL1 (Cullin-1, UniProt Q94AH6), 1 copy

EC: 2.3.2.27
Evidence: biological system reconstruction evidence based on inference from background scientific knowledge used in manual assertion (ECO:0005547)
References: PMID 20927106, PMID 21554755

Complex: SCF(COI1) ubiquitin ligase complex, variant CUL1-RBX1A-ASK15
Complex Portal accession: CPX-1442
Also called: SCF-COI1 ubiquitin-ligase complex; Cullin-RING Ligase 1 complex; Cullin-RING ubiquitin Ligase 1 complex; Cullin-Really Interesting New Gene E3 Ligase 1; Cullin-RING E3 ubiquitin ligase 1; CRL1 complex

SCF(COI1) is a member of the SCF (Skp1-Cullin-F-box) E3 ubiquitin ligase family, which catalyse the last step of ubiquitination cascade, promoting transfer of ubiquitin from an E2 enzyme to form a covalent bond with a substrate lysine. It perceives jasmonate signal and degrades Jasmonate ZIM Domain (JAZ) proteins, which repress the transcription factor MYC2 (Q39204) that binds to cis-acting elements of jasmonate response genes.

Properties: CUL1 is rigid and elongated and functions as a scaffold in the complex. ASK15 binds to the N-terminal Cullin repeat region 1 of CUL1 (CR1) and acts as an adapter recruiting the F-box protein COI1 which binds jasmonate and the substrate JAZ proteins. RBX1A binds to the C-terminal cullin-homology domain of CUL1 (CH) and recruits the E2 enzyme. N-terminal tri-helical F-box motif of COI1 binds to ASK15 via its C-terminal horseshoe-shaped solenoid domain formed by 18 tandem leucine-rich repeats (LRR). The top surface of the COI1 LRR domain has three long intra-repeat loops (loop-2, loop-12 and loop-14) that are involved in hormone and polypeptide substrate binding. The short Glu200-Val220 sequence of JAZ family protein TIFY10A (Q9LMA8) functions as the JAZ1 degron. Inositol pentakisphosphate functions as a cofactor of COI1 and potentiates jasmonate perception by the complex.

Gene Ontology: jasmonic acid mediated signaling pathway (GO:0009867); response to jasmonic acid (GO:0009753); SCF ubiquitin ligase complex (GO:0019005)